Pathway figure: Genetic Requirements for the R Gene Functions Tested.The font size reflects the relative contribution of each locus to the function of each R protein listed at top
Paper: RAR1 and NDR1 Contribute Quantitatively to Disease Resistance in Arabidopsis, and Their Relative Contributions Are Dependent on the R Gene Assayed. Pablo Tornero, et al. Plant Cell. 2002 May;14(5):1005-1015. PMC150603, F8
Automatic matches of the figure's words to Homo sapiens gene names (unchecked): RPS2, RPS5, GCN1

Caption: Genetic Requirements for the R Gene Functions Tested.The font size reflects the relative contribution of each locus to the function of each R protein listed at top. A larger font implies that the null mutant compromises R function severely, and a smaller font implies a moderate effect. A locus placed in the same vertical orientation implies a single pathway. Note that the order of action can be inferred clearly only in the case of RPM1. Loci side by side imply that no relationship was determined, and split arrows represent parallel pathways.
